Pathway: UMP biosynthesis via de novo pathway
Organism: Yersinia pseudotuberculosis serotype IB (strain PB1/+)

Class: Pyrimidine metabolism

Sub-pathway: (S)-dihydroorotate from bicarbonate
Step 2 of 3: Aspartate carbamoyltransferase catalytic subunit, gene pyrB (YPTS_3717), UniProt B2K421, EC 2.1.3.2
  carbamoyl phosphate + L-aspartate = N-carbamoyl-L-aspartate + phosphate + H(+) [RHEA:20013]
  Function: Catalyzes the condensation of carbamoyl phosphate and aspartate to form carbamoyl aspartate and inorganic phosphate, the committed step in the de novo pyrimidine nucleotide biosynthesis pathway.
  Evidence for the pathway: by sequence model
Step 3 of 3: Dihydroorotase, gene pyrC (YPTS_2570), UniProt B2K767, EC 3.5.2.3
  (S)-dihydroorotate + H2O = N-carbamoyl-L-aspartate + H(+) [RHEA:24296]
  Cofactors: Zn(2+)
  Function: Catalyzes the reversible cyclization of carbamoyl aspartate to dihydroorotate.
  Evidence for the pathway: by sequence model

Sub-pathway: orotate from (S)-dihydroorotate (quinone route)
Step 1 of 1: Dihydroorotate dehydrogenase (quinone), gene pyrD (YPTS_1543), UniProt B2JYR8, EC 1.3.5.2
  (S)-dihydroorotate + a quinone = orotate + a quinol [RHEA:30187]
  Cofactors: FMN
  Location: Cell membrane; Peripheral membrane protein
  Evidence for the pathway: by sequence model

Sub-pathway: UMP from orotate
Step 1 of 2: Orotate phosphoribosyltransferase, gene pyrE (YPTS_0044), UniProt B2JYM9, EC 2.4.2.10
  orotidine 5'-phosphate + diphosphate = orotate + 5-phospho-alpha-D-ribose 1-diphosphate [RHEA:10380]
  Cofactors: Mg(2+)
  Evidence for the pathway: by sequence model
Step 2 of 2: Orotidine 5'-phosphate decarboxylase, gene pyrF (YPTS_2219), UniProt B2K4I4, EC 4.1.1.23
  orotidine 5'-phosphate + H(+) = UMP + CO2 [RHEA:11596]
  Evidence for the pathway: by sequence model
